Drug: Tiamulin (USP/INN)
KEGG drug D06127
Also called: Denagard (TN)

Properties:
- Formula: C28H47NO4S
- Exact mass: 493.3226
- Mol weight: 493.74

Efficacy:
- Antibacterial (veterinary), Protein biosynthesis inhibitor

Targets:
- 50S ribosomal subunit

Pathways of the targets:
- Ribosome (ko03010)

Class:
- Antibacterial
- DG01813  Pleuromutilin

Classification:
- Drug groups > Antibacterial > DG01813  Pleuromutilin > DG01437  Tiamulin
- Antimicrobials > Antibacterials > Protein biosynthesis inhibitor > Pleuromutilin

Comment:
- Pleuromutilin derivative
- Same as: C12065
- Chemical structure group: DG01437

Cross-references:
- CAS: 55297-95-5
- PubChem: 47207785
- PDB-CCD: MUL[PDBj]
- LigandBox: D06127
- NIKKAJI: J12.323D
